cardanol
organism not stated, Comparative Toxicogenomics Database, MeSH C038590

Cardanol analog results in decreased activity of protein:
- ACHE (PMID 19446931)
